Possible Mus musculus genes, matched automatically to the figure's text: rh, oh, Rora

Caption: 1,25(OH)2D3 and other active forms of hydroxyvitamin D3 can exert protective and anticancerogeneic effects by interaction with the VDR and/or alternative nuclear or membrane bound receptors. In addition to the classical pathway producing 1,25(OH)2D3, activation of D3 via combined action of CYP11A1, CYP27A1, CYP27A1 and CYP27B1 produce several hydroxy derivatives that can interact with the VDR, RORα, RORγ and 125D3MARRS, depending on the ligand structure. 1,25(OH)2D3 can also interact with these receptors in addition to its action on the VDR. ROR, retinoic acid orphan receptor; VDR, vitamin D receptor.
Paper: Vitamin D signaling and melanoma: role of vitamin D and its receptors in melanoma progression and management. Andrzej T Slominski, et al. Lab Invest. ;97(6):706-724. PMC5446295, F5
Pathway figure: 1,25(OH)2D3 and other active forms of hydroxyvitamin D3 can exert protective and anticancerogeneic effects by interaction with the VDR and/or alternative nuclear or membrane bound receptors
